ModelSEED biochemistry: EC 1.14.14 (part 1 of 2)

343 reactions.

4-keto-anhydrotetracycline:FADH2 oxidoreductase (7-halogenating) (rxn03756): H2O2 + 2 Cl- + 2 4-Dedimethylamino-4-oxo-anhydrotetracycline => 2 H2O + 2 4-Dedimethylamine-4-oxo-anhydro-7-Cl-tetracycline. EC 1.14.14.-; KEGG R05456; not balanced as written (CI:-2)
typhasterol,reduced-flavoprotein:oxygen oxidoreductase (lactone-forming) (rxn14110): O2 + Reduced flavoprotein + Typhasterol <=> H2O + Oxidized flavoprotein + 7-Oxatyphasterol. EC 1.14.14.-; KEGG R08841; also called typhasterol,reduced-flavoprotein:oxygen oxidoreductase(lactone-forming); not balanced as written (CPDFORMERROR)
teasterone,reduced-flavoprotein:oxygen oxidoreductase (lactone-forming) (rxn14166): O2 + Reduced flavoprotein + Teasterone <=> H2O + Oxidized flavoprotein + 7-Oxateasterone. EC 1.14.14.-; KEGG R08840; also called teasterone,reduced-flavoprotein:oxygen oxidoreductase(lactone-forming); not balanced as written (CPDFORMERROR)
gamma-L-glutamyl-4-aminobutyryl-[acp],reduced-FMN:oxygen oxidoreductase (rxn15862): O2 + FMNH2 + gamma-L-Glutamyl-4-aminobutyryl-ACP <=> H2O + FMN + gamma-L-Glutamyl-4-amino-2-hydroxybutyryl-ACP. EC 1.14.14.-, 1.14.14.13; KEGG R08908; also called 4-(gamma-L-glutamylamino)butanoyl-[acp],reduced-FMN:oxygen oxidoreductase
dihydrokalafungin-dihydroquinone,FMNH2:oxygen oxidoreductase (hydroxylating) (rxn16162): O2 + FMNH2 + Dihydrokalafungin dihydroquinone form => H2O + FMN + DHK-OH. EC 1.14.14.-; KEGG R09313; MetaCyc RXN-18115
R09314 (rxn16163): O2 + FMNH2 + 5-Deoxodihydrokalafungin => H2O + FMN + 2 H+ + Dihydrokalafungin. EC 1.14.14.-; KEGG R09314; not balanced as written (CI:2)
2,4,5-trichlorophenol monooxygenase (rxn20878): O2 + H+ + FADH2 + 2,4,5-Trichlorophenol => H2O + FAD + Cl- + 2,5-Dichlorohydroquinone. EC 1.14.14.-; MetaCyc RXN-10134; not balanced as written (CI:-2)
2,5-dichloro-p-quinol monooxygenase (rxn20879): O2 + FADH2 + 2,5-DCHQ => H2O + FAD + 2 H+ + Cl- + 5-chlorohydroxyquinone. EC 1.14.14.-; MetaCyc RXN-10135
4-(L-gamma-glutamylamino)butanoyl-[BtrI acyl-carrier protein] monooxygenase (rxn23476): O2 + FMNH2 + 4-gamma-glutamylamino-butanoyl-BtrI <=> H2O + FMN + 2-H-4-G-glutamylamino-butanoyl-BtrI. EC 1.14.14.-, 1.14.14.13; MetaCyc RXN-13216
RXN1F-18.c (rxn26516): UNKNOWN <=> Indole-3-carbaldehyde. EC 1.14.14.-; MetaCyc RXN1F-18; not balanced as written (CPDFORMERROR)
20,21-diprenylterpendole C oxidase (rxn40510): 3 O2 + 3 Reduced flavin + 20,21-diprenylterpendole C <=> 4 H2O + 3 H+ + 3 Flavin + lolitrem B. EC 1.14.14.-; MetaCyc RXN-15967
unnamed reaction (rxn40590): O2 + Arachidonate + Reduced flavin <=> H2O + H+ + 8,9-EET + Flavin. EC 1.14.14.M19; MetaCyc RXN-19056
unnamed reaction (rxn41090): 3 O2 + beta-Amyrin + 3 Reduced flavin <=> 4 H2O + 4 H+ + 3 Flavin + 11-deoxoglycyrrhetinate. EC 1.14.14.M32; MetaCyc RXN-19714
unnamed reaction (rxn41395): 3 O2 + 3 Reduced flavin + stellata-2,6,19-triene <=> 4 H2O + 4 H+ + 3 Flavin + stellatate. EC 1.14.14.M35; MetaCyc RXN-19730
unnamed reaction (rxn41541): O2 + Decanoate + Reduced flavin <=> H2O + H+ + 10-Hydroxydecanoate + Flavin. EC 1.14.14.M34; MetaCyc RXN-11325
unnamed reaction (rxn41567): O2 + (-)-ABA + Reduced flavin <=> H2O + H+ + 8'-Hydroxyabscisate + Flavin. EC 1.14.14.eo; MetaCyc 1.14.13.93-RXN
unnamed reaction (rxn41696): 3 O2 + (S)-beta-Macrocarpene + 3 Reduced flavin <=> 4 H2O + 4 H+ + 3 Flavin + 4-(5,5-dimethylcyclohex-1-en-1-yl)-cyclohex-1-ene-1-carboxylic acid. EC 1.14.14.ce; MetaCyc RXN-19639
unnamed reaction (rxn41710): O2 + beta-Amyrin + Reduced flavin <=> H2O + H+ + Flavin + Sophoradiol. EC 1.14.14.M31; MetaCyc RXN-8083
unnamed reaction (rxn41747): O2 + Reduced flavin + marnerol <=> H2O + H+ + Flavin + 23-hydroxymarnerol. EC 1.14.14.M30; MetaCyc RXN-19694
unnamed reaction (rxn42140): O2 + Reduced flavin + Flavones <=> H2O + Flavin. EC 1.14.14.M29; MetaCyc RXN-19654, RXN-19655; not balanced as written (MI:C:-15/H:-1/O:-3/R:-10|CI:-1)
unnamed reaction (rxn43161): 3 O2 + 3 Reduced flavin + (+)-cis,trans-nepetalactol <=> 4 H2O + 4 H+ + 3 Flavin + 7-deoxyloganetate. EC 1.14.14.cl; MetaCyc RXN-19643
unnamed reaction (rxn43337): O2 + 7-Deoxyloganate + Reduced flavin <=> H2O + H+ + Loganate + Flavin. EC 1.14.14.cm; MetaCyc RXN-4521
unnamed reaction (rxn43577): O2 + Linolenate + Reduced flavin <=> H2O + H+ + Flavin + 9,10-epoxyoctadeca-12,15-dienoate. EC 1.14.14.M33; MetaCyc RXN-12137
unnamed reaction (rxn43681): O2 + Reduced flavin + 15,16-epoxydolabrene <=> H2O + H+ + Flavin + 3beta-hydroxy-15,16-epoxydolabrene. EC 1.14.14.cd; MetaCyc RXN-19637
unnamed reaction (rxn45090): O2 + 3-Indoleacetaldoxime + Reduced flavin <=> 3 H2O + H+ + Flavin + dehydro(indole-3-yl)acetonitrile. EC 1.14.14.M36; MetaCyc RXN-19835
unnamed reaction (rxn45934): O2 + Naringenin + Reduced flavin <=> H2O + H+ + Flavin + 2-hydroxynaringenin. EC 1.14.14.cn; MetaCyc RXN-14069
unnamed reaction (rxn46133): O2 + Reduced flavin + (13S,14R)-13-O-acetyl-1-hydroxy-N-methylcanadine <=> H2O + H+ + Flavin + (13S,14R)-13-O-acetyl-1,8-dihydroxy-N-methylcanadine. EC 1.14.14.fl; MetaCyc RXN-13808
unnamed reaction (rxn47294): O2 + beta-Amyrin + Reduced flavin <=> H2O + H+ + Flavin + 16alpha-hydroxy-beta-amyrin. EC 1.14.14.el; MetaCyc RXN-18956
unnamed reaction (rxn47592): O2 + Reduced flavin + (S)-1-hydroxy-N-methylcanadine <=> H2O + H+ + Flavin + (13S,14R)-1,13-dihydroxy-N-methylcanadine. EC 1.14.14.fk; MetaCyc RXN-19906
unnamed reaction (rxn48380): O2 + (S)-N-Methylcanadine + Reduced flavin <=> H2O + H+ + Flavin + (S)-1-hydroxy-N-methylcanadine. EC 1.14.14.fj; MetaCyc RXN-13807
rxn01340 (rxn01340): NADPH + O2 + H+ + Androstenedione => H2O + NADP + 19-Hydroxyandrostenedione. EC 1.14.14.1
omega-3 fatty acid desaturase, chloroplast (FAD7) (FADD) (rxn01691): NADPH + O2 + 19-Oxoandrostendione => H2O + NADP + Formate + Estrone. EC 1.14.14.1; also called omega-3 fatty acid desaturase(FAD7) (FADD)
R02354 (rxn01694): NADH + O2 + H+ + Estrone => H2O + NAD + 2-Hydroxyestrone. EC 1.14.14.1; KEGG R02354
R02355 (rxn01695): NADPH + O2 + H+ + Estrone => H2O + NADP + 2-Hydroxyestrone. EC 1.14.14.1; KEGG R02355
R02356 (rxn01696): NADPH + O2 + H+ + Estrone => H2O + NADP + 16alpha-Hydroxyestrone. EC 1.14.14.1; KEGG R02356
rxn01811 (rxn01811): NADPH + O2 + H+ + Testosterone => H2O + NADP + 19-Hydroxytestosterone. EC 1.14.14.1
R03088 (rxn02214): NADH + O2 + H+ + Estradiol => H2O + NAD + 2-OH-Estradiol. EC 1.14.14.1; KEGG R03088
R03089 (rxn02215): NADPH + O2 + H+ + Estradiol => H2O + NADP + Estriol. EC 1.14.14.1; KEGG R03089
R03090 (rxn02216): NADPH + O2 + H+ + Estradiol => H2O + NADP + 2-OH-Estradiol. EC 1.14.14.1; KEGG R03090
R03408 (rxn02448): NADPH + O2 + H+ + DHA => H2O + NADP + 16alpha-Hydroxydehydroepiandrosterone. EC 1.14.14.1; KEGG R03408
cytochrome P450, CYP711 clan  [SP:A8ITR3_CHLRE] (rxn03572): H2O + DNTP => H+ + H2S + Paraoxon. EC 1.14.14.1; also called Parathion:oxygen oxidoreductase (RH-hydroxylating or -epoxidizing); cytochrome P450, CYP711 clan [SP:A8ITR3_CHLRE]
naphthalene, NADPH:oxygen oxidoreductase (RH-hydroxylating or -epoxidizing) (rxn04807): NADPH + O2 + H+ + Naphthalene => H2O + NADP + (1R,2S)-Naphthalene epoxide. EC 1.14.14.1; KEGG R07000; also called -epoxidizing); Naphthalene, NADPH:oxygen oxidoreductase (RH-hydroxylating or
Naphthalene, NADPH:oxygen oxidoreductase (RH-hydroxylating or -epoxidizing) (rxn04808): NADPH + O2 + H+ + Naphthalene => H2O + NADP + (1S,2R)-Naphthalene epoxide. EC 1.14.14.1; KEGG R07001; also called -epoxidizing); Naphthalene, NADPH:oxygen oxidoreductase (RH-hydroxylating or
1-nitronaphthalene, NADPH:oxygen oxidoreductase (RH-hydroxylating or -epoxidizing) (rxn04828): NADPH + O2 + H+ + 1-Nitronaphthalene => H2O + NADP + 1-Nitronaphthalene-7,8-oxide. EC 1.14.14.1; KEGG R07021; also called -epoxidizing); 1-Nitronaphthalene, NADPH:oxygen oxidoreductase (RH-hydroxylating or
1-nitronaphthalene, NADPH:oxygen oxidoreductase (RH-hydroxylating or -epoxidizing) (rxn04829): NADPH + O2 + H+ + 1-Nitronaphthalene => H2O + NADP + 1-Nitronaphthalene-5,6-oxide. EC 1.14.14.1; KEGG R07022; also called -epoxidizing); 1-Nitronaphthalene, NADPH:oxygen oxidoreductase (RH-hydroxylating or
R07042 (rxn04848): 15(S)-HPETE <=> 15H-11,12-EETA. EC 1.14.14.1; KEGG R07042
R07043 (rxn04849): 15(S)-HPETE <=> 11H-14,15-EETA. EC 1.14.14.1; KEGG R07043
R07044 (rxn04850): H2O + 15H-11,12-EETA <=> 11,12,15-THETA. EC 1.14.14.1; dG'0 3.8 +/- 0.7 kcal/mol (eQuilibrator); KEGG R07044
R07045 (rxn04851): H2O + 11H-14,15-EETA <=> 11,14,15-THETA. EC 1.14.14.1; dG'0 3.8 +/- 0.7 kcal/mol (eQuilibrator); KEGG R07045
R07046 (rxn04852): NADPH + O2 + H+ + Arachidonate => H2O + NADP + 19(S)-HETE. EC 1.14.14.1; KEGG R07046
R07048 (rxn04854): NADPH + O2 + H+ + Arachidonate => H2O + NADP + 14,15-EET. EC 1.14.14.1; KEGG R07048
R07050 (rxn04856): NADPH + O2 + H+ + Arachidonate => H2O + NADP + 11,12-EET. EC 1.14.14.1; KEGG R07050
R07051 (rxn04857): NADPH + O2 + H+ + Arachidonate => H2O + NADP + 8,9-EET. EC 1.14.14.1; KEGG R07051
R07052 (rxn04858): NADPH + O2 + H+ + Arachidonate => H2O + NADP + 5,6-EET. EC 1.14.14.1; KEGG R07052
R07054 (rxn04860): NADPH + O2 + H+ + Arachidonate => H2O + NADP + 16(R)-HETE. EC 1.14.14.1; KEGG R07054
R07055 (rxn04861): NADPH + O2 + H+ + Linoleate => H2O + NADP + 9(10)-EpOME. EC 1.14.14.1; KEGG R07055
bromobenzene, NADPH:oxygen oxidoreductase (RH-hydroxylating or -epoxidizing) (rxn04869): NADPH + O2 + H+ + Bromobenzene => H2O + NADP + Bromobenzene-3,4-oxide. EC 1.14.14.1; KEGG R07066; also called -epoxidizing); Bromobenzene, NADPH:oxygen oxidoreductase (RH-hydroxylating or
bromobenzene, NADPH:oxygen oxidoreductase (RH-hydroxylating or -epoxidizing) (rxn04871): NADPH + O2 + H+ + Bromobenzene => H2O + NADP + Bromobenzene-2,3-oxide. EC 1.14.14.1; KEGG R07068; also called -epoxidizing); Bromobenzene, NADPH:oxygen oxidoreductase (RH-hydroxylating or
4-bromophenol, NADPH:oxygen oxidoreductase (RH-hydroxylating or -epoxidizing) (rxn04878): NADPH + O2 + H+ + 4-Bromophenol => H2O + NADP + 4-Bromophenol-2,3-epoxide. EC 1.14.14.1; KEGG R07075; also called -epoxidizing); 4-Bromophenol, NADPH:oxygen oxidoreductase (RH-hydroxylating or
Benzpyrene, NADPH:oxygen oxidoreductase (RH-hydroxylating or -epoxidizing) (rxn04882): NADPH + O2 + H+ + Benzpyrene => H2O + NADP + Benzo[a]pyrene-9,10-oxide. EC 1.14.14.1; KEGG R07079; also called -epoxidizing); Benzpyrene, NADPH:oxygen oxidoreductase (RH-hydroxylating or
Benzpyrene,NADPH:oxygen oxidoreductase (RH-hydroxylating or -epoxidizing) (rxn04883): NADPH + O2 + H+ + Benzpyrene => H2O + NADP + Benzo[a]pyrene-7,8-oxide. EC 1.14.14.1; KEGG R07080; also called -epoxidizing); Benzpyrene,NADPH:oxygen oxidoreductase (RH-hydroxylating or
Benzpyrene,NADPH:oxygen oxidoreductase (RH-hydroxylating or -epoxidizing) (rxn04884): NADPH + O2 + H+ + Benzpyrene => H2O + NADP + Benzo[a]pyrene-4,5-oxide. EC 1.14.14.1; KEGG R07081; also called -epoxidizing); Benzpyrene,NADPH:oxygen oxidoreductase (RH-hydroxylating or
benzo[a]pyrene-7,8-diol, NADPH:oxygen oxidoreductase (RH-hydroxylating or -epoxidizing) (rxn04888): NADPH + O2 + H+ + Benzo[a]pyrene-7,8-diol => H2O + NADP + Benzo[a]pyrene-7,8-dihydrodiol-9,10-oxide. EC 1.14.14.1; KEGG R07085; also called (RH-hydroxylating or -epoxidizing); Benzo[a]pyrene-7,8-diol, NADPH:oxygen oxidoreductase
9-hydroxybenzo[a]pyrene, NADPH:oxygen oxidoreductase (RH-hydroxylating or -epoxidizing) (rxn04890): NADPH + O2 + H+ + 9-Hydroxybenzo[a]pyrene => H2O + NADP + 9-Hydroxybenzo[a]pyrene-4,5-oxide. EC 1.14.14.1; KEGG R07087; also called (RH-hydroxylating or -epoxidizing); 9-Hydroxybenzo[a]pyrene, NADPH:oxygen oxidoreductase
1,1-dichloroethylene, NADPH:oxygen oxidoreductase (RH-hydroxylating or -epoxidizing) (rxn04891): NADPH + O2 + H+ + Vinylidene chloride => H2O + NADP + 2,2-Dichloroacetaldehyde. EC 1.14.14.1; KEGG R07088; also called 1,1-Dichloroethylene, NADPH:oxygen oxidoreductase (RH-hydroxylating; or -epoxidizing)
1,1-dichloroethylene, NADPH:oxygen oxidoreductase (RH-hydroxylating or -epoxidizing) (rxn04892): NADPH + O2 + H+ + Vinylidene chloride => H2O + NADP + 2,2-Dichlorooxirane. EC 1.14.14.1; KEGG R07089; also called 1,1-Dichloroethylene, NADPH:oxygen oxidoreductase (RH-hydroxylating; or -epoxidizing)
1,1-dichloroethylene, NADPH:oxygen oxidoreductase (RH-hydroxylating or -epoxidizing) (rxn04893): NADPH + O2 + H+ + Vinylidene chloride => H2O + NADP + Chloroacetyl chloride. EC 1.14.14.1; KEGG R07090; also called 1,1-Dichloroethylene, NADPH:oxygen oxidoreductase (RH-hydroxylating; or -epoxidizing)
trichloroethene, NADPH:oxygen oxidoreductase (RH-hydroxylating or -epoxidizing) (rxn04901): NADPH + O2 + H+ + TCE => H2O + NADP + TCE epoxide. EC 1.14.14.1; KEGG R07098; also called -epoxidizing); Trichloroethene, NADPH:oxygen oxidoreductase (RH-hydroxylating or
trichloroethene, NADPH:oxygen oxidoreductase (RH-hydroxylating or -epoxidizing) (rxn04902): NADPH + O2 + H+ + TCE => H2O + NADP + Chloral. EC 1.14.14.1; KEGG R07099; also called -epoxidizing); Trichloroethene, NADPH:oxygen oxidoreductase (RH-hydroxylating or
Trichloroethanol, NADPH:oxygen oxidoreductase (RH-hydroxylating or -epoxidizing) (rxn04910): NADPH + O2 + Trichloroethanol => H2O + NADP + 2 H+ + Trichloroacetate. EC 1.14.14.1; KEGG R07107; MetaCyc RXN-9155; also called -epoxidizing); Trichloroethanol, NADPH:oxygen oxidoreductase (RH-hydroxylating or; not balanced as written (CI:2)
1,2-dibromoethane,NADPH:oxygen oxidoreductase (RH-hydroxylating or -epoxidizing) (rxn04915): NADPH + O2 + 1,2-Dibromoethane => H2O + NADP + HBr + 2-Bromoacetaldehyde. EC 1.14.14.1; KEGG R07112; also called -epoxidizing); 1,2-Dibromoethane,NADPH:oxygen oxidoreductase (RH-hydroxylating or
testosterone 7alpha-hydroxylase (rxn06176): O2 + Testosterone + Reduced flavoprotein <=> H2O + 7alpha-Hydroxytestosterone + Oxidized flavoprotein. EC 1.14.14.1; KEGG R02503; not balanced as written (CPDFORMERROR)
omega-3 fatty acid desaturase, chloroplast (FAD7) (FADD) (rxn06311): 19-Oxotestosterone => Formate + Estradiol. EC 1.14.14.1; also called omega-3 fatty acid desaturase(FAD7) (FADD); not balanced as written (MI:H:1/O:-1|CI:1)
substrate,reduced-flaboprotein:oxygen oxidoreductase (RH-hydroxylating or -epoxidizing) (rxn06427): O2 + Melatonin + Reduced flavoprotein <=> H2O + 6-Hydroxymelatonin + Oxidized flavoprotein. EC 1.14.14.1; KEGG R03629; also called (RH-hydroxylating or -epoxidizing); Substrate,reduced-flaboprotein:oxygen oxidoreductase; not balanced as written (CPDFORMERROR)
Fatty acid,reduced-flaboprotein:oxygen oxidoreductase (RH-hydroxylating or -epoxidizing) (rxn06596): O2 + Carboxylic acid + Reduced flavoprotein <=> H2O + Oxidized flavoprotein + alpha-Hydroxy fatty acid. EC 1.14.14.1; KEGG R04121; also called (RH-hydroxylating or -epoxidizing); Fatty acid,reduced-flaboprotein:oxygen oxidoreductase; not balanced as written (CPDFORMERROR)
alkane,reduced-flavoprotein:oxygen oxidoreductase (RH-hydroxylating) (rxn06597): O2 + RH + Reduced flavoprotein <=> H2O + ROH + Oxidized flavoprotein. EC 1.14.14.1; KEGG R04122; also called Alkane,reduced-flaboprotein:oxygen oxidoreductase (RH-hydroxylating; or -epoxidizing); not balanced as written (CPDFORMERROR)
R07943 (rxn07733): Paraxanthine => 1-Methylxanthine. EC 1.14.14.1; KEGG R07943; not balanced as written (MI:C:-1/H:-2)
R07945 (rxn07735): Paraxanthine => 1,7-Dimethyluric acid. EC 1.14.14.1; KEGG R07945; not balanced as written (MI:O:1)
rxn11753 (rxn11753): Tegafur => 5-FU. EC 1.14.14.1; not balanced as written (MI:C:-4/H:-6/O:-1)
R08256 (rxn11784): Irinotecan => APC. EC 1.14.14.1; KEGG R08256; not balanced as written (MI:H:-1/O:2|CI:-1)
cytochrome P450, CYP711 clan  [SP:A8ITR3_CHLRE] (rxn11792): Codeine => Norcodeine. EC 1.14.14.1; also called cytochrome P450, CYP711 clan [SP:A8ITR3_CHLRE]; not balanced as written (MI:C:-1/H:-2)
R08267 (rxn11795): NADPH + O2 + H+ + Tamoxifen => H2O + NADP + Hydroxytamoxifen. EC 1.14.14.1; KEGG R08267
R08268 (rxn11796): Tamoxifen => N-Desmethyltamoxifen. EC 1.14.14.1; KEGG R08268; not balanced as written (MI:C:-1/H:-2)
R08269 (rxn11797): Hydroxytamoxifen => Endoxifen. EC 1.14.14.1; KEGG R08269; not balanced as written (MI:C:-1/H:-2)
R08270 (rxn11798): NADPH + O2 + H+ + N-Desmethyltamoxifen => H2O + NADP + Endoxifen. EC 1.14.14.1; KEGG R08270
R08271 (rxn11799): NADPH + O2 + H+ + Tamoxifen => H2O + NADP + alpha-Hydroxytamoxifen. EC 1.14.14.1; KEGG R08271
R08272 (rxn11800): N-Desmethyltamoxifen <=> N,N-Didesmethyltamoxifen. EC 1.14.14.1; KEGG R08272; not balanced as written (MI:C:-1/H:-2)
R08274 (rxn11802): NADPH + O2 + H+ + N-Desmethyltamoxifen => H2O + NADP + alpha-Hydroxy-N-desmethyltamoxifen. EC 1.14.14.1; KEGG R08274
R08275 (rxn11803): NADPH + O2 + H+ + Cyclophosphamide anhydrous => H2O + NADP + 4-Hydroxycyclophosphamide. EC 1.14.14.1; KEGG R08275
R08276 (rxn11804): Cyclophosphamide anhydrous => 2-Chloroethanal + 3-Dechloroethylifosfamide. EC 1.14.14.1; KEGG R08276; not balanced as written (MI:O:1)
R08277 (rxn11805): 4-Hydroxycyclophosphamide <=> 2 H+ + 4-Ketocyclophosphamide. EC 1.14.14.1; KEGG R08277; not balanced as written (CI:2)
R08285 (rxn11813): NADPH + O2 + H+ + Ifosfamide => H2O + NADP + 4-Hydroxyifosfamide. EC 1.14.14.1; KEGG R08285
R08286 (rxn11814): Ifosfamide => 2-Chloroethanal + 3-Dechloroethylifosfamide. EC 1.14.14.1; KEGG R08286; not balanced as written (MI:O:1)
R08287 (rxn11815): Ifosfamide => 2-Chloroethanal + 2-Dechloroethylifosfamide. EC 1.14.14.1; KEGG R08287; not balanced as written (MI:O:1)
R08293 (rxn11821): Lidocaine <=> Monoethylglycinexylidide. EC 1.14.14.1; KEGG R08293; not balanced as written (MI:C:-2/H:-4)
R08294 (rxn11822): NADPH + O2 + H+ + Lidocaine => H2O + NADP + 3-Hydroxylidocaine. EC 1.14.14.1; KEGG R08294
R08303 (rxn11831): NADPH + O2 + H+ + Felbamate => H2O + NADP + p-Hydroxyfelbamate. EC 1.14.14.1; KEGG R08303
R08304 (rxn11832): NADPH + O2 + H+ + Felbamate => H2O + NADP + 2-Hydroxyfelbamate. EC 1.14.14.1; KEGG R08304
R08312 (rxn11840): NADPH + O2 + H+ + Carbamazepine => H2O + NADP + Carbamazepine epoxide. EC 1.14.14.1; KEGG R08312
R08313 (rxn11841): NADPH + O2 + H+ + Carbamazepine => H2O + NADP + 3-Hydroxycarbamazepine. EC 1.14.14.1; KEGG R08313
R08318 (rxn11846): 2-Hydroxyiminostilbene => 2-Hydroxycarbamazepine. EC 1.14.14.1; KEGG R08318; not balanced as written (MI:C:-1/H:-1/N:-1/O:-1)
R08324 (rxn11851): Valproic acid <=> 2 H+ + 4-Ene-VPA. EC 1.14.14.1; dG'0 2.7 +/- 0.6 kcal/mol (eQuilibrator); KEGG R08324; not balanced as written (CI:2)
R08325 (rxn11852): NADPH + O2 + H+ + Valproic acid => H2O + NADP + 4-OH-VPA. EC 1.14.14.1; KEGG R08325
R08326 (rxn11853): NADPH + O2 + H+ + Valproic acid => H2O + NADP + 5-OH-VPA. EC 1.14.14.1; KEGG R08326
R08327 (rxn11854): NADPH + O2 + H+ + Valproic acid => H2O + NADP + 3-OH-VPA. EC 1.14.14.1; KEGG R08327
R08339 (rxn11866): Methadone => EDDP. EC 1.14.14.1; KEGG R08339; not balanced as written (MI:C:-7/H:-13/N:-1/O:1/P:1/S:2|CI:-1)
R08340 (rxn11867): EMDP => EDDP. EC 1.14.14.1; KEGG R08340; not balanced as written (MI:C:5/H:6/N:1/O:-2/P:-1/S:-2)
R08341 (rxn11868): LAAM => nor-LAAM. EC 1.14.14.1; KEGG R08341; not balanced as written (MI:C:-1/H:-2)
R08342 (rxn11869): nor-LAAM => 2 H+ + dinor-LAAM. EC 1.14.14.1; KEGG R08342; not balanced as written (MI:C:-1|CI:2)
R08343 (rxn11870): Citalopram <=> Demethylcitalopram. EC 1.14.14.1; KEGG R08343; not balanced as written (MI:C:-1/H:-2)
R08344 (rxn11871): Citalopram N-oxide => Citalopram. EC 1.14.14.1; KEGG R08344; not balanced as written (MI:H:-1/O:1|CI:-1)
R08345 (rxn11872): Demethylcitalopram <=> Didemethylcitalopram. EC 1.14.14.1; KEGG R08345; not balanced as written (MI:C:-1/H:-2)
R08390 (rxn11900): NADPH + O2 + H+ + Tretin M => H2O + NADP + all-trans-18-Hydroxyretinoic acid. EC 1.14.14.1; KEGG R08390
R08391 (rxn11901): NADPH + O2 + H+ + Tretin M => H2O + NADP + all-trans-5,6-Epoxyretinoic acid. EC 1.14.14.1; KEGG R08391
R08392 (rxn11902): NADPH + O2 + H+ + Tretin M => H2O + NADP + all-trans-4-Hydroxyretinoic acid. EC 1.14.14.1; KEGG R08392
androstenedione,reduced-flavoprotein:oxygen 19-oxidoreductase (rxn11954): O2 + Androstenedione + Reduced flavoprotein <=> H2O + 19-Hydroxyandrostenedione + Oxidized flavoprotein. EC 1.14.14.1, 1.14.14.14; KEGG R01840; also called Aromatase; not balanced as written (CPDFORMERROR)
19-oxoandrostenedione,reduced-flavoprotein:oxygen oxidoreductase (aromatizing, formate-forming) (rxn11956): H2O + Formate + Estrone + Oxidized flavoprotein <=> O2 + 19-Oxoandrostendione + Reduced flavoprotein. EC 1.14.14.1; KEGG R02351; also called Aromatase; not balanced as written (CPDFORMERROR)
testosterone,reduced-flavoprotein:oxygen 19-oxidoreductase (rxn11958): O2 + Testosterone + Reduced flavoprotein <=> H2O + 19-Hydroxytestosterone + Oxidized flavoprotein. EC 1.14.14.1; KEGG R02501; also called Aromatase; not balanced as written (CPDFORMERROR)
19-oxotestosterone,reduced-flavoprotein:oxygen oxidoreductase (aromatizing, formate-forming) (rxn11975): H2O + Formate + Estradiol + Oxidized flavoprotein <=> O2 + Reduced flavoprotein + 19-Oxotestosterone. EC 1.14.14.1; KEGG R03087; also called Aromatase; not balanced as written (CPDFORMERROR)
R03697 (rxn11992): H2O + Formaldehyde + Morphine + Oxidized flavoprotein <=> O2 + Codeine + Reduced flavoprotein. EC 1.14.14.1; KEGG R03697; not balanced as written (CPDFORMERROR)
19-hydroxyandrostenedione,reduced-flavoprotein:oxygen 19-oxidoreductase (rxn12000): O2 + 19-Hydroxyandrostenedione + Reduced flavoprotein <=> 2 H2O + 19-Oxoandrostendione + Oxidized flavoprotein. EC 1.14.14.1; KEGG R04759; also called Aromatase; not balanced as written (CPDFORMERROR)
19-hydroxytestosterone,reduced-flavoprotein:oxygen 19-oxidoreductase (rxn12001): O2 + 19-Hydroxytestosterone + Reduced flavoprotein <=> 2 H2O + Oxidized flavoprotein + 19-Oxotestosterone. EC 1.14.14.1; KEGG R04761; also called Aromatase; not balanced as written (CPDFORMERROR)
R08225 (rxn12024): O2 + Tegafur + Reduced flavoprotein <=> H2O + 5-FU + Oxidized flavoprotein + Succindialdehyde. EC 1.14.14.1; KEGG R08225; not balanced as written (CPDFORMERROR)
R08257 (rxn12029): 2 O2 + 2 Reduced flavoprotein + Irinotecan <=> 2 H2O + 2 Oxidized flavoprotein + NPC + Glutaral. EC 1.14.14.1; KEGG R08257; not balanced as written (CPDFORMERROR)
R08264 (rxn12031): O2 + Codeine + Reduced flavoprotein <=> H2O + Formaldehyde + Oxidized flavoprotein + Norcodeine. EC 1.14.14.1; KEGG R08264; not balanced as written (CPDFORMERROR)
R08265 (rxn12032): O2 + Morphine + Reduced flavoprotein <=> H2O + Formaldehyde + Normorphine + Oxidized flavoprotein. EC 1.14.14.1; KEGG R08265; not balanced as written (CPDFORMERROR)
Parathion,reduced-flavoprotein:oxygen oxidoreductase (rxn13961): O2 + DNTP + Reduced flavoprotein <=> H2O + S + Paraoxon + Oxidized flavoprotein. EC 1.14.14.1; KEGG R05259; not balanced as written (CPDFORMERROR)
Androstenedione 7alpha-hydroxylase (rxn14289): O2 + Androstenedione + Reduced flavoprotein <=> H2O + 7alpha-Hydroxyandrostenedione + Oxidized flavoprotein. EC 1.14.14.1; KEGG R01842; not balanced as written (CPDFORMERROR)
benzo[a]pyrene-7,8-diol, NADPH:oxygen oxidoreductase (RH-hydroxylating or -epoxidizing) (rxn15653): NADPH + O2 + H+ + Benzo[a]pyrene-cis-7,8-dihydrodiol => H2O + NADP + Benzo[a]pyrene-7,8-dihydrodiol-9,10-oxide. EC 1.14.14.1; KEGG R07085
R09404 (rxn16241): NADPH + O2 + H+ + Aflatoxin B1 => H2O + NADP + Aflatoxin Q1. EC 1.14.14.1; KEGG R09404
R09405 (rxn16242): NADPH + O2 + H+ + Aflatoxin B1 => H2O + NADP + Aflatoxin M1. EC 1.14.14.1; KEGG R09405
R09406 (rxn16243): NADPH + O2 + H+ + Aflatoxin M1 => H2O + NADP + Aflatoxin-M1-8,9-epoxide. EC 1.14.14.1; KEGG R09406
R09407 (rxn16244): NADPH + O2 + H+ + Aflatoxin B1 => H2O + NADP + Aflatoxin B1-endo-8,9-epoxide. EC 1.14.14.1; KEGG R09407
R09408 (rxn16245): NADPH + O2 + H+ + Aflatoxin B1 => H2O + NADP + Aflatoxin B1-exo-8,9-epoxide. EC 1.14.14.1; KEGG R09408
R09416 (rxn16253): NADPH + O2 + H+ + 7,12-Dimethylbenz[a]anthracene => H2O + NADP + 1a,11b-Dihydro-4,9-dimethylbenz[a]anthra[3,4-b]oxirene. EC 1.14.14.1; KEGG R09416
R09418 (rxn16255): NADPH + O2 + H+ + trans-3,4-Dihydro-3,4-dihydroxy-7,12-dimethylbenz[a]anthracene => H2O + NADP + (1aalpha,2beta,3alpha,11calpha)-1a,2,3,11c-Tetrahydro-6,11-dimethylbenzo[6,7]phenanthro[3,4-b]oxirene-2,3-diol. EC 1.14.14.1; KEGG R09418
R09421 (rxn16258): NADPH + O2 + H+ + NNK (carcinogen) => H2O + NADP + 4-[(Hydroxymethyl)nitrosoamino]-1-(3-pyridinyl)-1-butanone. EC 1.14.14.1; KEGG R09421
R09441 (rxn16278): NADPH + O2 + H+ + 7,12-Dimethylbenz[a]anthracene => H2O + NADP + 7-Hydroxymethyl-12-methylbenz[a]anthracene. EC 1.14.14.1; KEGG R09441
R09442 (rxn16279): NADPH + O2 + H+ + 7,12-Dimethylbenz[a]anthracene => H2O + NADP + 7,12-Dimethylbenz[a]anthracene 5,6-oxide. EC 1.14.14.1; KEGG R09442
melatonin 6-hydroxylase (rxn21357): O2 + Melatonin + Reduced-Flavoproteins <=> H2O + H+ + 6-Hydroxymelatonin + Oxidized-Flavoproteins. EC 1.14.14.1; MetaCyc RXN-11056
melatonin O-demethylase (rxn21358): O2 + Melatonin + Reduced-Flavoproteins <=> H2O + Formaldehyde + H+ + N-Acetylserotonin + Oxidized-Flavoproteins. EC 1.14.14.1; MetaCyc RXN-11057
RXN-13064.c (rxn23353): O2 + 1,5-Anhydro-D-mannitol + Reduced-Flavoproteins <=> H2O + H+ + MANNOSE + Oxidized-Flavoproteins. EC 1.14.14.1; MetaCyc RXN-13064
RXN-8630.c (rxn25044): O2 + Acetone + Reduced-Flavoproteins <=> H2O + H+ + Acetol + Oxidized-Flavoproteins. EC 1.14.14.1; MetaCyc RXN-8630
RXN-8630.r (rxn25045): O2 + Acetone + Reduced-Flavoproteins <=> H2O + H+ + Acetol + Oxidized-Flavoproteins. EC 1.14.14.1; MetaCyc RXN-8630; obsolete duplicate of rxn25044
RXN-8872.c (rxn25202): O2 + p-Hydroxybenzaldehyde + Reduced-Flavoproteins <=> H2O + H+ + Protocatechualdehyde + Oxidized-Flavoproteins. EC 1.14.14.1; MetaCyc RXN-8872
RXN66-146.c (rxn26794): O2 + Nicotine + Reduced-Flavoproteins <=> H2O + H+ + 2'-hydroxynicotine + Oxidized-Flavoproteins. EC 1.14.14.1; MetaCyc RXN66-146
RXN66-146.r (rxn26795): O2 + Nicotine + Reduced-Flavoproteins <=> H2O + H+ + 2'-hydroxynicotine + Oxidized-Flavoproteins. EC 1.14.14.1; MetaCyc RXN66-146; obsolete duplicate of rxn26794
RXN66-161.c (rxn26815): O2 + cotinine + Reduced-Flavoproteins <=> H2O + H+ + trans-3'-hydroxycotinine + Oxidized-Flavoproteins. EC 1.14.14.1; MetaCyc RXN66-161
RXN66-161.r (rxn26816): O2 + cotinine + Reduced-Flavoproteins <=> H2O + H+ + trans-3'-hydroxycotinine + Oxidized-Flavoproteins. EC 1.14.14.1; MetaCyc RXN66-161; obsolete duplicate of rxn26815
RXN66-163.c (rxn26818): O2 + cotinine + Reduced-Flavoproteins <=> H2O + H+ + 5'-hydroxycotinine + Oxidized-Flavoproteins. EC 1.14.14.1; MetaCyc RXN66-163
RXN66-163.r (rxn26819): O2 + cotinine + Reduced-Flavoproteins <=> H2O + H+ + 5'-hydroxycotinine + Oxidized-Flavoproteins. EC 1.14.14.1; MetaCyc RXN66-163; obsolete duplicate of rxn26818
RXN66-169.c (rxn26825): O2 + cotinine + Reduced-Flavoproteins <=> H2O + H+ + N'-hydroxymethyl-norcotinine + Oxidized-Flavoproteins. EC 1.14.14.1; MetaCyc RXN66-169
RXN66-169.r (rxn26826): O2 + cotinine + Reduced-Flavoproteins <=> H2O + H+ + N'-hydroxymethyl-norcotinine + Oxidized-Flavoproteins. EC 1.14.14.1; MetaCyc RXN66-169; obsolete duplicate of rxn26825
RXN66-170.c (rxn26836): O2 + N'-hydroxymethyl-norcotinine + Reduced-Flavoproteins <=> H2O + demethylcotinine + Oxidized-Flavoproteins. EC 1.14.14.1; MetaCyc RXN66-170; not balanced as written (MI:C:-1/H:-3/O:-2|CI:-1)
RXN66-181.c (rxn26840): O2 + Bupropion + Reduced-Flavoproteins <=> H2O + H+ + hydroxybupropion + Oxidized-Flavoproteins. EC 1.14.14.1; MetaCyc RXN66-181
RXN66-181.r (rxn26841): O2 + Bupropion + Reduced-Flavoproteins <=> H2O + H+ + hydroxybupropion + Oxidized-Flavoproteins. EC 1.14.14.1; MetaCyc RXN66-181; obsolete duplicate of rxn26840
androstenedione 19-hydroxylase (rxn26974): O2 + Androstenedione + Reduced-Flavoproteins <=> H2O + H+ + 19-Hydroxyandrostenedione + Oxidized-Flavoproteins. EC 1.14.14.1; MetaCyc RXN66-344
19-hydroxyandrostendione 19-dehydrogenase (rxn26975): O2 + 19-Hydroxyandrostenedione + Reduced-Flavoproteins <=> 2 H2O + H+ + 19-Oxoandrostendione + Oxidized-Flavoproteins. EC 1.14.14.1; MetaCyc RXN66-345
19-oxoandrostenedione 2-beta:hydroxylase (rxn26976): O2 + 19-Oxoandrostendione + Reduced-Flavoproteins <=> H2O + Formate + 2 H+ + Estrone + Oxidized-Flavoproteins. EC 1.14.14.1; MetaCyc RXN66-346
testosterone 19-hydroxylase (rxn26977): O2 + Testosterone + Reduced-Flavoproteins <=> H2O + H+ + 19-Hydroxytestosterone + Oxidized-Flavoproteins. EC 1.14.14.1; MetaCyc RXN66-347
19-hydroxytestosterone 19-dehydrogenase (rxn26978): O2 + 19-Hydroxytestosterone + Reduced-Flavoproteins <=> 2 H2O + H+ + 19-Oxotestosterone + Oxidized-Flavoproteins. EC 1.14.14.1; MetaCyc RXN66-348
19-oxotestosterone 2-betahydroxylation (rxn26979): O2 + 19-Oxotestosterone + Reduced-Flavoproteins <=> H2O + Formate + 2 H+ + Estradiol + Oxidized-Flavoproteins. EC 1.14.14.1; MetaCyc RXN66-349
RXN66-61.c (rxn26993): Nicotine + Reduced-Flavoproteins <=> 5 H+ + (S)-1-(methylene-11C)-2-(3-pyridinyl)pyrrolidinium + Oxidized-Flavoproteins. EC 1.14.14.1; MetaCyc RXN66-61; not balanced as written (CI:4)
RXN66-61.r (rxn26994): Nicotine + Reduced-Flavoproteins <=> 5 H+ + (S)-1-(methylene-11C)-2-(3-pyridinyl)pyrrolidinium + Oxidized-Flavoproteins. EC 1.14.14.1; MetaCyc RXN66-61; not balanced as written (CI:4); obsolete duplicate of rxn26993
aryl hydrocarbon hydroxylase (rxn27421): O2 + RH + Reduced-Flavoproteins <=> H2O + Alcohols + Oxidized-Flavoproteins. EC 1.14.14.1; MetaCyc UNSPECIFIC-MONOOXYGENASE-RXN; also called aryl-4-monooxygenase; flavoprotein monooxygenase; flavoprotein-linked monooxygenase; microsomal P-450; not balanced as written (CI:-1)
aryl hydrocarbon hydroxylase (rxn27422): O2 + RH + Reduced-Flavoproteins <=> H2O + Alcohols + Oxidized-Flavoproteins. EC 1.14.14.1; MetaCyc UNSPECIFIC-MONOOXYGENASE-RXN; also called aryl-4-monooxygenase; flavoprotein monooxygenase; flavoprotein-linked monooxygenase; microsomal P-450; not balanced as written (CI:-1); obsolete duplicate of rxn27421
RXN-8872.r (rxn28409): O2 + p-Hydroxybenzaldehyde + Reduced-Flavoproteins <=> H2O + H+ + Protocatechualdehyde + Oxidized-Flavoproteins. EC 1.14.14.1; MetaCyc RXN-8872; obsolete duplicate of rxn25202
RXN4KF-53.c (rxn28867): 9beta-hydroxy-pimara-7,15-diene <=> 3beta-Hydroxy-9beta-pimara-7,15-dien-19,6beta-olide. EC 1.14.14.1; not balanced as written (MI:H:-4/O:3)
Trichloroethanol, NADPH:oxygen oxidoreductase (RH-hydroxylating or -epoxidizing) (rxn31978): NADPH + O2 + Trichloroethanol => H2O + NADP + 2 H+ + Trichloroacetate. EC 1.14.14.1; KEGG R07107; MetaCyc RXN-9155; also called -epoxidizing); Trichloroethanol, NADPH:oxygen oxidoreductase (RH-hydroxylating or; not balanced as written (CI:2); obsolete duplicate of rxn04910
- (rxn32335): H2O + Paraxanthine => 2 H+ + 1,7-Dimethyluric acid. EC 1.14.14.1; dG'0 -5.3 +/- 0.6 kcal/mol (eQuilibrator); not balanced as written (CI:2)
1,2-Dibromoethane,NADPH:oxygen oxidoreductase (RH-hydroxylating or (rxn32396): NADPH + O2 + 1,2-Dibromoethane => H2O + NADP + HBr + 2-Bromoacetaldehyde. EC 1.14.14.1; KEGG R07112; also called -epoxidizing); 1,2-dibromoethane,NADPH:oxygen oxidoreductase (RH-hydroxylating or -epoxidizing); obsolete duplicate of rxn04915, rxn32397, rxn32401, rxn32415